Icam4 (MGI:MGI:1925619)
Organism: Mus musculus
Type: Gene Ontology causal activity model

Other statements:
- Icam4 (located in cytoplasm) [direct assay: PMID 12406883]
- Icam4 (located in extracellular region) [direct assay: PMID 12406883]
- Icam4 (located in plasma membrane) [direct assay: PMID 12406883]